dolathalia-3,7,11-triene synthase
EC 4.2.3.168
Class: Lyases > Carbon-oxygen lyases > Acting on phosphates
Systematic name: geranylgeranyl-diphosphate diphosphate-lyase [cyclizing, (3E,7E)-dolathalia-3,7,11-triene-forming]
Also called: TPS20 (gene name)

[Reaction]
- geranylgeranyl diphosphate = (3E,7E)-dolathalia-3,7,11-triene + diphosphate

[Reactions in KEGG]
- Geranylgeranyl diphosphate <=> (3E,7E)-Dolathalia-3,7,11-triene + Diphosphate (R11833)

[Substrates]
- geranylgeranyl diphosphate

[Products]
- (3E,7E)-dolathalia-3,7,11-triene; diphosphate

[Comment]
- Isolated from an ecotype of the plant Arabidopsis thaliana from Cape Verde Islands. The enzyme also gives (3E,7E)-dolabella-3,7-dien-18-ol and traces of other terpenoids. cf. EC 4.2.3.167 dolabella-3,7-dien-18-ol synthase.

[History]
- EC 4.2.3.168 created 2017

[References]
- Wang Q et al. Identification of a Dolabellane Type Diterpene Synthase and other Root-Expressed  Diterpene Synthases in Arabidopsis. Front Plant Sci 7:1761 (2016) PMID:27933080
